Organism: Homo sapiens
Source: PhosphoSitePlus regulatory sites

Modified sites with a known effect (8):
- Y77 phosphorylation: QISSSSYySNLGFYP | function: molecular association, regulation; intracellular localization | process: transcription, induced | protein binding: RXRA (induced) | note: regulates response to cholestasis and bile acid levels, regulates gene expression | PMID 29968724
- K122 sumoylation: GASAGRIkGDELCVV | function: molecular association, regulation | process: transcription, inhibited | other binding: DNA (disrupted) | PMID 23546875
- S135 phosphorylation: VVCGDRAsGYHYNAL | domain zf-C4 | function: activity, induced; molecular association, regulation | process: transcription, induced | protein binding: PGC-1 alpha (induced) | PMID 18755856
- S154 phosphorylation: CKGFFRRsITKNAVY | domain zf-C4 | function: activity, induced; protein degradation; molecular association, regulation | process: transcription, induced; transcription, inhibited | protein binding: PGC-1 alpha (induced) | PMID 18755856; 27571290
- K167 acetylation: FFRRSITkNAVYKCK | domain zf-C4 | function: protein stabilization; molecular association, regulation | process: transcription, inhibited | protein binding: RXRA (disrupted) | other binding: DNA (disrupted) | PMID 19883617
- K227 acetylation: KRLRKNVkQHADQTV | function: protein stabilization; molecular association, regulation | process: transcription, inhibited | protein binding: RXRA (disrupted) | other binding: DNA (disrupted) | PMID 19883617
- K275 sumoylation: EITNKILkEEFSAEE | domain Hormone_recep | function: molecular association, regulation | process: transcription, inhibited | other binding: DNA (disrupted) | PMID 23546875
- T442 phosphorylation: GRLTELRtFNHHHAE | domain Hormone_recep | function: activity, induced; intracellular localization | PMID 18668687

Protein: NR1H4 (nuclear receptor subfamily 1 group H member 4)
Protein type: DNA-binding; Nuclear receptor
UniProt: Q96RI1-2
